iECS88_1305: iron metabolism
Organism: Escherichia coli S88
2 reactions and 1 gene.

1. Iron transporter
   Iron [extracellular space] ⇌ Iron [periplasm]
   Genes: irp or irp

2. Iron transporter
   Iron [periplasm] ⇌ Iron [cytosol]
   Genes: irp or irp